SIPA1 (Homo sapiens): relations recorded in Comparative Toxicogenomics Database

SIPA1 is affected by 2,3,7,8-tetrachlorodibenzodioxine [PMID 20106945]; 2-palmitoylglycerol [PMID 37199045]; FR900359 [PMID 37730182]; N(alpha)-methyl-L-tryptophan [PMID 31054353]; acrolein [PMID 32699268]; aflatoxin B1 [PMID 30157460]; all-trans-retinoic acid [PMID 15498508, 33167477]; alpha-pinene [PMID 32699268]; benzene [PMID 19162166]; benzo[a]pyrene [PMID 27901495]; benzo[a]pyrene diol epoxide I [PMID 20382639]; butan-1-ol [PMID 29432896]; butanal [PMID 26079696]; caffeine [PMID 35688186]; cobalt dichloride [PMID 19320972]; copper(II) sulfate [PMID 19549813]; coumarin [PMID 35688186]; cyclosporin A [PMID 25562108]; doxorubicin [PMID 29803840]; ivermectin [PMID 32959892]; ozone [PMID 32699268, 35430440]; sunitinib [PMID 31533062]; tamibarotene [PMID 15498508]; thimerosal [PMID 27188386]; valproic acid [PMID 29154799].
SIPA1 is affected by volatile organic compound [PMID 32699268].